Organism: Bos taurus
Type: enzyme
General function: Energy production and conversion
Specific function: Sodium-dependent, high-affinity amino acid transporter that mediates the uptake of L-glutamate and also L-aspartate and D-aspartate (PubMed:7723632). Functions as a symporter that transports one amino acid molecule together with two or three Na(+) ions and one proton, in parallel with the counter-transport of one K(+) ion (By similarity). Plays a redundant role in the rapid removal of released glutamate from the synaptic cleft, which is essential for terminating the postsynaptic action of glutamate (By similarity).

## Associated metabolites
Malonic acid

Protein: Excitatory amino acid transporter 1 (gene SLC1A3, UniProt P46411, BMDBP02139)